A KEGG ortholog group

[Functional classification]
- KEGG Orthology (KO) > Brite Hierarchies > Protein families: metabolism > Protein kinases
- Enzymes > 2. Transferases > 2.7  Transferring phosphorus-containing groups > 2.7.11  Protein-serine/threonine kinases > 2.7.11.1  non-specific serine/threonine protein kinase
- Protein kinases > Serine/threonine kinases: CAMK group > Other

Name of this ortholog: serine/threonine-protein kinase 40
KEGG ortholog K16312
Symbol: STK40, SHIK
EC: 2.7.11.1

[Genes in model organisms]
- Homo sapiens (human): STK40
- Mus musculus (house mouse): Stk40
- Rattus norvegicus (rat): Stk40
- Danio rerio (zebrafish): stk40

[References]
- Huang J et al. Identification of a novel serine/threonine kinase that inhibits TNF-induced NF-kappaB activation and p53-induced transcription. Biochem Biophys Res Commun 309:774-8 (2003) doi:10.1016/j.bbrc.2003.08.069
